Candidate Homo sapiens genes, from OCR of the figure and alias matching: PRKCA, PRKD3, PRKCZ, PRKCQ, PRKCI, ELF2, PRKCD, CDK9, ILF3, CCNK, PRKCH, PRKCB, CCNT1, PRKCG, PRKCE, CCNT2

Caption: A. Models for NF90’s action on cyclin T1 translation. B. Pathway of posttranscriptional PMA signaling and HIV-1 reactivation in latently infected cells. See text for details.
Paper: HIV-1 Replication and Latency Are Regulated by Translational Control of Cyclin T1. Mainul Hoque, et al. J Mol Biol. ;410(5):917-932. PMC3164259, Figure 7
Pathway figure: HIV-1 Replication and Latency Are Regulated by Translational Control of Cyclin T1
